Enzyme: very-long-chain ceramide synthase
EC 2.3.1.297
Class: Transferases > Acyltransferases > Transferring groups other than aminoacyl groups
Systematic name: very-long-chain fatty acyl-CoA:sphingoid base N-acyltransferase
Also called: sphingoid base N-very-long-chain fatty acyl-CoA transferase; mammalian ceramide synthase 2; CERS3 (gene name); LASS3 (gene name); LAG1 (gene name); LAC1 (gene name); LOH1 (gene name); LOH3 (gene name)

Reaction
  a very-long-chain fatty acyl-CoA + a sphingoid base = a very-long-chain ceramide + CoA

Reactions in KEGG
  Acyl-CoA + Sphinganine <=> CoA + Dihydroceramide (R06517)
  Acyl-CoA + Sphingosine <=> CoA + N-Acylsphingosine (R01496)
  C26-CoA + Phytosphingosine <=> CoA + Phytoceramide (R06527)

Substrates
  very-long-chain fatty acyl-CoA; sphingoid base

Products
  very-long-chain ceramide; CoA

Pathways
  Sphingolipid metabolism (map00600)
  Metabolic pathways (map01100)

Comment
  This entry describes ceramide synthase enzymes that are specific for very-long-chain fatty acyl-CoA substrates. The two isoforms from yeast and the plant LOH1 and LOH3 isoforms transfer 24:0 and 26:0 acyl chains preferentially and use phytosphingosine as the preferred sphingoid base. The mammalian CERS2 isoform is specific for acyl donors of 20-26 carbons, which can be saturated or unsaturated. The mammalian CERS3 isoform catalyses this activity, but has a broader substrate range and also catalyses the activity of EC 2.3.1.298, ultra-long-chain ceramide synthase. Both mammalian enzymes can use multiple sphingoid bases, including sphinganine, sphingosine, and phytosphingosine.

Orthologs
  very-long-chain ceramide synthase / ultra-long-chain ceramide synthase (CERS3, LASS3, K24622): human CERS3
  very-long-chain ceramide synthase (LAG1, LAC1, K04709): budding yeast LAG1, LAC1
  very-long-chain ceramide synthase (LOH1_3, K28194): Arabidopsis LAG13, AT1G26200, LAG1
  very-long-chain ceramide synthase (CERS2_4, LASS2_4, K24621): human CERS2, CERS4

History
  EC 2.3.1.297 created 2019

References
  Guillas I et al. C26-CoA-dependent ceramide synthesis of Saccharomyces cerevisiae is operated by Lag1p and Lac1p. EMBO J 20:2655-65 (2001) PMID:11387200
  Pan H et al. Cloning, mapping, and characterization of a human homologue of the yeast longevity assurance gene LAG1. Genomics 77:58-64 (2001) PMID:11543633
  Schorling S et al. Lag1p and Lac1p are essential for the Acyl-CoA-dependent ceramide synthase reaction in Saccharomyces cerevisae. Mol Biol Cell 12:3417-27 (2001) PMID:11694577
  Mizutani Y et al. Mammalian Lass6 and its related family members regulate synthesis of specific ceramides. Biochem J 390:263-71 (2005) PMID:15823095
  Laviad EL et al. Characterization of ceramide synthase 2: tissue distribution, substrate specificity, and inhibition by sphingosine 1-phosphate. J Biol Chem 283:5677-84 (2008) PMID:18165233
  Imgrund S et al. Adult ceramide synthase 2 (CERS2)-deficient mice exhibit myelin sheath defects, cerebellar degeneration, and hepatocarcinomas. J Biol Chem 284:33549-60 (2009) PMID:19801672
